Glutamate metabolism (aminosugars metabolism) in an organism that the file does not name
Subsystem of OptFlux repository model iFF708, a genome-scale metabolic model of an organism that the file does not name. It holds 21 reactions.

1. Hypothetical enzyme (U41_)
   (S)-1-pyrroline-5-carboxylate + NAD(+) → glutamate + NADH  (mitochondria)

2. UDP-N-acetylglucosamine pyrophosphorylase (QRI1)
   N-acetyl-D-glucosamine 1-phosphate + UTP ⇌ diphosphate + UDP-N-acetyl-D-galactosamine  (cytosol)

3. Chitin synthase 3 (CHS3)
   UDP-N-acetyl-D-galactosamine → UDP + chitin  (cytosol)

4. Chitin synthase 2 (CHS2)
   UDP-N-acetyl-D-galactosamine → UDP + chitin  (cytosol)

5. Chitin synthase 1 (CHS1)
   UDP-N-acetyl-D-galactosamine → UDP + chitin  (cytosol)

6. Delta-1-pyrroline-5-carboxylate dehydrogenase, mitochondrial (PUT2)
   NADP(+) + L-glutamate 5-semialdehyde → NADPH + glutamate  (mitochondria)

7. Phosphoacetylglucosamine mutase (PCM1_1)
   N-acetyl-D-glucosamine 1-phosphate ⇌ N-acetyl-D-glucosamine 6-phosphate  (cytosol)

8. Glucosamine 6-phosphate N-acetyltransferase (GNA1)
   acetyl-CoA + D-glucosamine 6-phosphate ⇌ CoA + N-acetyl-D-glucosamine 6-phosphate  (cytosol)

9. NADP-specific glutamate dehydrogenase 1 (GDH1), EC 1.4.1.2, 1.4.1.3, 1.4.1.4
   NADPH + 2-oxoglutarate + NH3 → L-glutamate + NADP(+)  (cytosol)

10. NAD-specific glutamate dehydrogenase (GDH2)
   L-glutamate + NAD(+) → 2-oxoglutarate + NADH + NH3  (cytosol)

11. NADP-specific glutamate dehydrogenase 2 (GDH3)
   NADPH + 2-oxoglutarate + NH3 → L-glutamate + NADP(+)  (cytosol)

12. Glutamine synthetase (GLN1)
   L-glutamate + ATP + NH3 → ADP + L-glutamine + phosphate  (cytosol)

13. Glutaminase B (U43_)
   L-glutamine → L-glutamate + NH3  (cytosol)

14. Glutamate decarboxylase (GAD1)
   L-glutamate → gamma-aminobutyrate + CO2  (cytosol)

15. 4-aminobutyrate aminotransferase (UGA1)
   gamma-aminobutyrate + 2-oxoglutarate → L-glutamate + succinate semialdehyde  (cytosol)

16. Succinate-semialdehyde dehydrogenase [NADP+] (YBR006WUGA2)
   succinate semialdehyde + NADP(+) → NADPH + succinate  (cytosol)

17. Glutaminase A (U42_)
   L-glutamine → L-glutamate + NH3  (cytosol)

18. Glucosamine--fructose-6-phosphate aminotransferase [isomerizing] (GFA1)
   L-glutamine + beta-D-fructofuranose 6-phosphate → L-glutamate + D-glucosamine 6-phosphate  (cytosol)

19. Glucosamine-6-phosphate deaminase (U44_)
   D-glucosamine 6-phosphate → beta-D-fructofuranose 6-phosphate + NH3  (cytosol)

20. Phosphoacetylglucosamine mutase (PCM1_2)
   D-glucosamine 6-phosphate ⇌ D-glucosamine 1-phosphate  (cytosol)

21. Glutamate synthase [NADH] (GLT1)
   L-glutamine + 2-oxoglutarate + NADH → 2 L-glutamate + NAD(+)  (cytosol)